ModelSEED biochemistry: reactions without an EC number (Primary Database) (part 28 of 108)

21104 reactions.

NAD + 3beta-Hydroxy-5alpha-pregnane-20-one <=> NADH + H+ + 5alpha-Pregnane-3,20-dione
  unnamed reaction, rxn43181; dG'0 2.2 +/- 0.4 kcal/mol (eQuilibrator); MetaCyc RXN66-570; Rhea 41988, 41989, 41990, 41991
3 O2 + 5 H+ + 24-Ethylidene lophenol + 6 FERROCYTOCHROME-B5 <=> 4 H2O + 4alpha-carboxy-stigmasta-7,24(241)-dien-3beta-ol + 6 FERRICYTOCHROME-B5
  unnamed reaction, rxn43182; MetaCyc RXN-19723
NADPH + O2 + H+ + Agroclavine => H2O + NADP + Elymoclavine
  argoclavine monooxygenase, rxn43183; MetaCyc RXN-11411
Actinorhodin-Intermediate-3 <=> H2O + Actinorhodin-Intermediate-4
  unnamed reaction, rxn43184; MetaCyc RXN-15199
O2 + Vittatine + Reduced flavin <=> H2O + H+ + Flavin + 11-hydroxyvittatine
  unnamed reaction, rxn43185; MetaCyc RXN-18140
3,5,7,9,11,13,15,17,19-nonaoxoicosanoyl-[PKS-acp] <=> H2O + Mithramycin-Intermediate-I
  unnamed reaction, rxn43186; MetaCyc RXN-17999
ATP + ACP + 3-hydroxy-5-methyl-O-methyltyrosine <=> PPi + AMP + 3O-4-dimethyl-5-OH-L-tyr-SfmC
  unnamed reaction, rxn43188; MetaCyc RXN-16714; not balanced as written (MI:C:3/H:4/N:1/O:1/R:1|CI:2)
beta-Glucogallin + (-)-Epicatechin <=> D-Glucose + (-)-epicatechin-3-O-gallate
  epicatechin:1-O-galloyl-beta-D-glucose, rxn43189; dG'0 -0.2 +/- 0.3 kcal/mol (eQuilibrator); MetaCyc RXN-15320
(1R,5aS,6R)-4a-hydroxy-1,4,4a,5,5a,6,9,10a-octahydrophenazine-1,6-dicarboxylate => H2O + H+ + (1R,6R)-1,2,5,5a,6,7-hexahydrophenazine-1,6-dicarboxylate
  unnamed reaction, rxn43190; MetaCyc RXN-17684
5S-Hydroperoxy-18R-HEPE + Donor-H2 <=> H2O + Resolvin E2 + Acceptor
  unnamed reaction, rxn43191; MetaCyc RXN66-547; not balanced as written (CPDFORMERROR)
ATP + CoA + 18-hydroxyoctadecanoate <=> PPi + AMP + 18-hydroxy-octadecanoyl-CoA
  unnamed reaction, rxn43195; dG'0 -3.2 +/- 1.6 kcal/mol (dGPredictor); MetaCyc RXN-16401
O-Acetyl-L-serine + ethanethiol => Acetate + H+ + 3-(Ethylthio)alanine
  unnamed reaction, rxn43196; MetaCyc RXN-8919
2'-hydroxypyridoxine => 5-Phosphoribosylamine
  unnamed reaction, rxn43197; MetaCyc RXN-14506; not balanced as written (MI:C:3/O:-3/P:-1|CI:1)
H2O + ginsenoside Rc <=> L-Arabinofuranose + ginsenoside Rd
  unnamed reaction, rxn43199; dG'0 -1.6 +/- 0.4 kcal/mol (eQuilibrator); MetaCyc RXN-14597
ACP + (L-glutamyl)adenylate <=> AMP + H+ + L-glutamyl-glutamyl-carrier-proteins
  unnamed reaction, rxn43203; MetaCyc RXN-19483; not balanced as written (MI:C:3/H:4/N:1/O:1/R:1|CI:2)
ATP + L-Threonine + ACP <=> PPi + AMP
  unnamed reaction, rxn43204; MetaCyc RXN-19441, RXN-19451; not balanced as written (MI:C:-15/H:-30/N:-3/O:-9/P:-1/R:-1/S:-1|CI:1)
H2O + 2 Acceptor + 4-dimethylsulfonio-2-hydroxybutyrate <=> CO2 + DMSP + 2 Donor-H2
  unnamed reaction, rxn43206; MetaCyc RXN-9755; not balanced as written (CPDFORMERROR)
O2 + 2 3-(8'Z,11' E,13' Z-pentadecatrienyl )catechol => H2O + dimeric urushiol peroxide
  unnamed reaction, rxn43210; MetaCyc RXN-11657
H2O + genistin <=> D-Glucose + Genistein
  unnamed reaction, rxn43211; MetaCyc RXN-3590
(S)-3-hydroxytetradecanoyl-CoA <=> H2O + (2E)-Tetradecenoyl-CoA
  trans-tetradec-2-enoyl-CoA hydratase, rxn43212; dG'0 0.6 +/- 0.4 kcal/mol (eQuilibrator); MetaCyc RXN-14273
O2 + (E)-3,7-Dimethylocta-1,6-diene-3,8-diol + Reduced flavin <=> 2 H2O + H+ + Flavin + (6E)-8-Oxolinalool
  unnamed reaction, rxn43213; MetaCyc RXN-12966
NADPH + O2 + H+ + Tetracycline => H2O + NADP + 11a-hydroxytetracycline
  unnamed reaction, rxn43214; MetaCyc RXN-17967; Rhea 50004, 50005, 50006, 50007
Farnesyldiphosphate + 5,7-dihydroxy-4,6-dimethylphthalide <=> PPi + H+ + farnesyl-5,7-dihydroxy-4,6-dimethylphthalide
  unnamed reaction, rxn43217; MetaCyc RXN-16078
2 DMAPP + terpendole J => 2 PPi + 20,21-diprenylterpendole J
  terpendole J dimethylallyltransferase, rxn43218; MetaCyc RXN-15962
NADP + (2R,3S)-2-hexyl-3-hydroxydecanoate <=> NADPH + H+ + (2R)-2-hexyl-3-oxodecanoate
  unnamed reaction, rxn43224; dG'0 6.4 +/- 0.3 kcal/mol (eQuilibrator); MetaCyc RXN-18570
O2 + 2 H+ + 2 Reduced-ferredoxins + Palmitoyl-lipid <=> 2 H2O + 2 Oxidized-ferredoxins + Palmitoleoyl-lipid
  unnamed reaction, rxn43225; MetaCyc RXN-16382
O2 + H+ + HBr + FADH2 + Bmp1-dibromopyrrole-2-carboxylate <=> 2 H2O + FAD + Bmp1-tribromopyrrole-2-carboxylate
  unnamed reaction, rxn43226; MetaCyc RXN-19096
2 NADPH + 2 O2 + H+ + Benzaldehyde => H2O + 2 NADP + 6-hydroxy-2-cyclohexen-one-carboxylate
  unnamed reaction, rxn43228; MetaCyc RXN-12259
2-Oxoglutaramate <=> 2-hydroxy-5-oxoproline
  unnamed reaction, rxn43230; MetaCyc RXN-15651
Donor-H2 + 2-(hydroxysulfanyl)hercynine <=> H2O + Ergothioneine + Acceptor
  unnamed reaction, rxn43232; MetaCyc RXN-18089; not balanced as written (CPDFORMERROR)
H+ + Linoleoyl-CoA + RH <=> CoA + Linoleoyl-groups
  unnamed reaction, rxn43233; MetaCyc RXN-16045; not balanced as written (CI:-1)
H2O + 2 NAD-P-OR-NOP + UDP-GalNAc <=> 3 H+ + UDP-N-acetyl-D-galactosaminuronic acid + 2 NADH-P-OR-NOP
  unnamed reaction, rxn43235; MetaCyc RXN-14756
L-Glutamine + UDP-3-ketoglucose <=> 2-Oxoglutaramate + UDP-kanosamine
  unnamed reaction, rxn43236; MetaCyc RXN-9579; Rhea 35775, 35776, 35777, 35778
H+ + Malonyl-acyl-carrierprotein- + Acyl-[acyl-carrier protein] <=> CO2 + ACP + VL-Diunsaturated-3-Oxo-Acyl-ACPs
  unnamed reaction, rxn43239; MetaCyc RXN-19847; not balanced as written (MI:C:12/H:20/N:3/O:8/P:1/R:1|CI:-1)
tRNA-uridine35 <=> tRNA-pseudouridine35
  unnamed reaction, rxn43241; MetaCyc RXN0-7253
GDP-beta-L-fucose + beta-Gal-13-beta-GalNac-R <=> GDP + H+ + Type-4-H-Antigen
  unnamed reaction, rxn43242; MetaCyc RXN-18238
Phenol + 2-pyrone-6-carboxylate => (2Z,4E)-2-hydroxy-6-oxo-6-phenoxyhexa-2,4-dienoate
  unnamed reaction, rxn43244; MetaCyc RXN-17338
H+ + 4-Hydroxy-3-polyprenylbenzoates <=> CO2 + 2-Polyprenyl-Phenol
  unnamed reaction, rxn43246; MetaCyc RXN-15309
ACYL-COA + 1-Alkyl-glycerol-3-phosphate <=> CoA + 1-Alkyl-2-acyl-glycerol-3-phosphate
  unnamed reaction, rxn43247; MetaCyc RXN-17729
Acetyl-CoA + [(S)-1-aminoethyl]phosphonate => CoA + [(1S)-1-acetamidoethyl]phosphonate
  unnamed reaction, rxn43248; MetaCyc RXN-17960; Rhea 51432, 51433, 51434, 51435
O2 + Reduced flavin + 30-oxoobtusifoliol <=> H2O + Formate + 2 H+ + delta8,14 -Sterol + Flavin
  unnamed reaction, rxn43249; MetaCyc RXN-19833
9(S)-HPOD => 9-Oxononanoic acid + (E)-2-nonen-1-al
  unnamed reaction, rxn43250; MetaCyc RXN-8502
H2O + Factor-Va <=> H+ + 2 Peptides-holder
  unnamed reaction, rxn43252; MetaCyc 3.4.21.69-RXN
NAD + 3-(5'-Methylthio)pentylmalate <=> NADH + CO2 + 8-Methylthio-2-octanoic acid
  unnamed reaction, rxn43253; MetaCyc RXNQT-4171
O2 + 2 H+ + 4,4-Dimethyl-5alpha-cholest-7-en-3beta-ol + 2 FERROCYTOCHROME-B5 <=> H2O + 4beta-Hydroxymethyl-4alpha-methyl-5alpha-cholest-7-en-3beta-ol + 2 FERRICYTOCHROME-B5
  methylsterol monooxygenase, rxn43255; MetaCyc 1.14.13.72-RXN
NADH + O2 + H+ + 2-hydroxyastaxanthin => H2O + NAD + 2,2'-dihydroxyastaxanthin
  unnamed reaction, rxn43256; MetaCyc RXN-16437
D-Hexose + Acceptor <=> 2-Dehydropyranoses + Donor-H2
  unnamed reaction, rxn43257; MetaCyc RXN-7961; not balanced as written (CPDFORMERROR)
H+ + NADH-P-OR-NOP + arabidopaldehyde <=> NAD-P-OR-NOP + arabidopyl alcohol
  unnamed reaction, rxn43259; MetaCyc RXN-16811
O2 + NO + PROT-CYS <=> H+ + O2- + Protein-nitrosothiol-L-alanine
  unnamed reaction, rxn43260; MetaCyc RXN-17880
7-alpha-D-Ribosyladenine 5'-phosphate + Adenosylcobinamide-GDP <=> H+ + GMP + Coalpha-[alpha-(adenin-9-yl)]-Cobeta-adenosylcobamide 5'-phosphate
  unnamed reaction, rxn43261; MetaCyc RXN-19308
marinoloyl-CoA C + 6-amino-4H-[1,2]dithiolo[4,3-b]pyrrol-5-one => CoA + thiomarinol C
  unnamed reaction, rxn43264; MetaCyc RXN-17563
Acceptor + 4'-hydroxyechinenone <=> Canthaxanthin + Donor-H2
  unnamed reaction, rxn43265; MetaCyc RXN-16410; not balanced as written (CPDFORMERROR)
UDP-glucose + loganetin <=> UDP + H+ + Loganin
  loganetin glucosyltransferase, rxn43266; dG'0 -1.4 +/- 0.6 kcal/mol (eQuilibrator); MetaCyc RXN-15240
UDPglucuronate + N-acetyl-alpha-D-galactosaminyl-(1->6)-N-acetyl-alpha-D-galactosaminyl-diphospho-ditrans,octacis-undecaprenol <=> UDP + H+ + beta-D-GlcA-(1->3)-alpha-D-GalNAc-(1->6)-alpha-D-GalNAc-diphospho-ditrans,octacis-undecaprenol
  unnamed reaction, rxn43267; dG'0 -1.3 +/- 0.6 kcal/mol (eQuilibrator); MetaCyc RXN-18066
3-phosphoadenylylsulfate + Castasterone <=> Adenosine 3-5-bisphosphate + H+ + castasterone 22-O-sulfate
  unnamed reaction, rxn43268; MetaCyc RXN-10876
(nothing) => H+ + Sulfite
  unnamed reaction, rxn43269; dG'0 -135.7 +/- 1.0 kcal/mol (Group contribution); MetaCyc RXN-8315; not balanced as written (MI:H:-2/O:-3/S:-1)
ACP + 3-hydroxy-4-methylanthranilyl-adenylate <=> AMP + H+ + 4-HMA-SibE-Proteins
  unnamed reaction, rxn43271; MetaCyc RXN-17498; not balanced as written (MI:C:3/H:4/N:1/O:1/R:1|CI:2)
O2 + 5 H+ + 2 2,4,6-Tribromophenol + 4 Reduced-ferredoxins <=> 2 H2O + HBr + 4 Oxidized-ferredoxins + 2,6-dibromo-4-(2,4,6-tribromophenoxy)phenol
  unnamed reaction, rxn43272; MetaCyc RXN-19103
O2 + Reduced flavin + cotinine <=> H2O + H+ + Flavin + 5'-hydroxycotinine
  unnamed reaction, rxn43273; MetaCyc RXN66-163
O2 + 2 H+ + 3-Dehydro-2-deoxyecdysone + 2 Reduced-adrenal-ferredoxins <=> H2O + 3-Dehydroecdysone + 2 Oxidized-adrenal-ferredoxins
  unnamed reaction, rxn43274; MetaCyc RXN-14682
2 O2 + 4 o-Aminophenol => 4 H2O + 4 1,2-Benzoquinone monoimine
  unnamed reaction, rxn43275; MetaCyc RXN-13159
Sinapoyl-CoA + 16-Hydroxypalmitate <=> CoA + (E)-16-(3-(4-hydroxy-3,5-dimethoxyphenyl)acryloyloxy)hexadecanoic acid
  unnamed reaction, rxn43276; dG'0 -1.3 +/- 0.6 kcal/mol (eQuilibrator); MetaCyc RXN-13728
2 H2O + 2 NAD + 2 O2 + 2 CoA + cis-octadec-9-enoyl-coa => 2 NADH + 2 Acetyl-CoA + 2 H2O2 + 2 H+ + (5Z)-tetradec-5-enoyl-CoA
  unnamed reaction, rxn43277; MetaCyc RXN-14575
O2 + 2,5-Di(hydroxymethyl)furan => H2O2 + HMF
  hydroxymethylfurfural reductase (NADPH), rxn43278; MetaCyc RXN-10739
O2 + 2 H+ + Zeaxanthin + 2 Reduced-ferredoxins <=> H2O + Antheraxanthin + 2 Oxidized-ferredoxins
  zeaxanthin,NAD(P)H:oxygen oxidoreductase, rxn43280; MetaCyc RXN-7978
H+ + Farnesyldiphosphate + (31R)-8-ethyl-12-methylbacteriochlorophyllide c <=> PPi + (31R)-8-ethyl-12-methylbacteriochlorophyll c
  unnamed reaction, rxn43281; MetaCyc RXN-17442
O2 + Reduced flavin + stellatic aldehyde <=> H2O + 2 H+ + Flavin + stellatate
  unnamed reaction, rxn43282; MetaCyc RXN-17164
indol-3-ylacetothiohydroxamate-O-sulfonate => Sulfate + S + 3-Indoleacetonitrile
  unnamed reaction, rxn43283; MetaCyc RXNQT-4351
O2 + H+ + Cl- + FADH2 + 2-chloro-6-(1H-pyrrol-3-yl)aniline => 2 H2O + FAD + 3-chloro-4-(2-amino-3-chlorophenyl)pyrrole
  unnamed reaction, rxn43285; MetaCyc RXN-11793
O2 + 2-Oxoglutarate + L-Leucine => CO2 + Succinate + 4-hydroxy-L-leucine
  unnamed reaction, rxn43286; MetaCyc RXN-13636
S-Adenosyl-L-methionine + Laricitrin <=> S-Adenosyl-homocysteine + 2 H+ + 3,3'-dimethylmyricetin
  unnamed reaction, rxn43287; MetaCyc RXN-13913
O2 + (D-firefly luciferyl)adenylate <=> AMP + H+ + hn + firefly oxyluciferin-dioxetanone
  unnamed reaction, rxn43288; MetaCyc RXN-18877
NAD-P-OR-NOP + 5-chloro-3-oxoadipate <=> H+ + 5-chloromaleylacetate + NADH-P-OR-NOP
  unnamed reaction, rxn43289; MetaCyc RXN-9885
H2O + 5-hydroxybenzimidazole ribotide phosphate => Phosphate + (2S,3R,4S,5R)-2-(5-hydroxy-1,3-benzodiazol-1-yl)-5-(hydroxymethyl)oxolane-3,4-diol
  unnamed reaction, rxn43291; dG'0 -3.7 +/- 0.3 kcal/mol (eQuilibrator); MetaCyc RXN-19313
CPD-10414 + 2 NAD-P-OR-NOP <=> 2 H+ + 2 NADH-P-OR-NOP + 3-OH-Anthocyanidins
  unnamed reaction, rxn43292; MetaCyc RXN-10693
S-Adenosyl-L-methionine + L-Histidine <=> H+ + 5-Methylthioadenosine + (2S)-2-amino-4-{[(1S)-1-carboxy-2-(1H-imidazol-4-yl)ethyl]amino}butanoate
  unnamed reaction, rxn43293; MetaCyc RXN-19827; Rhea 59780, 59781, 59782, 59783
O2 + Reduced flavin + CPD-19821 <=> 2 H2O + H+ + Flavin + 12-oxojasmonoyl-L-amino-acids
  unnamed reaction, rxn43294; MetaCyc RXN-18491
H2O + D-Alanyl-alanyl-poly(glycerolphosphate) + GlcNAc-(1->4)-MurNAc-pentapeptide-diphosphoundecaprenol <=> 2 H+ + Bactoprenyl diphosphate + di-trans,poly-cis-Undecaprenyl phosphate + Gro-P-Teichoic-peptidoglycan
  unnamed reaction, rxn43297; MetaCyc TEICHOICSYN8-RXN
4',4'-dihydroxyechinenone => H2O + Canthaxanthin
  unnamed reaction, rxn43298; MetaCyc RXN-18966; Rhea 48268, 48269, 48270, 48271
D-Glucose + H+ + BE 13793C <=> H2O + ED 110
  unnamed reaction, rxn43299; MetaCyc RXN-10860
O2 + 2-Hydroxyphenylacetate + Reduced flavin <=> H2O + H+ + Homogentisate + Flavin
  unnamed reaction, rxn43300; MetaCyc RXN-18767
4-(phosphooxy)pentanoyl-CoA => Phosphate + 3-pentenoyl-CoA
  unnamed reaction, rxn43301; dG'0 -1.0 +/- 0.5 kcal/mol (eQuilibrator); MetaCyc RXN-19188
NADPH + H+ + trans-lesqueroloyl-CoA => NADP + lesqueroloyl-CoA
  trans-lesqueroloyl-CoA reductase, rxn43302; dG'0 -15.5 +/- 0.4 kcal/mol (eQuilibrator); MetaCyc RXN-14495
H2O + 4-nitrophenyl-alpha-L-rhamnoside <=> PNP + beta-L-Rhamnose
  unnamed reaction, rxn43303; MetaCyc RXN-16250
H2O + 7,8-epoxy-17S-hydroxy-docosahexaenoate <=> Resolvin D1
  unnamed reaction, rxn43304; dG'0 3.8 +/- 0.7 kcal/mol (eQuilibrator); MetaCyc RXN66-515
H2O + 6-Glc-Protopanaxatriol-ginsenosides <=> D-Glucose + Protopanaxatriol-type-6OH-ginsenosides
  unnamed reaction, rxn43305; MetaCyc RXN-14625
NADP + Flavan-4-ols <=> NADPH + H+ + FLAVANONES
  unnamed reaction, rxn43307; MetaCyc RXN-17676
H+ + NADH-P-OR-NOP + 8beta-hydroxyfusicocca-1,10(14)-diene-16-al <=> NAD-P-OR-NOP + fusicocca-1,10(14)-diene-8beta,16-diol
  8beta-hydroxyfusicocca-1,10(14)-dien-16-al reductase, rxn43308; MetaCyc RXN-15601
O2 + H+ + 4alpha-formyl-4beta-methyl-5alpha-cholesta-8,24-dien-3beta-ol + 2 FERROCYTOCHROME-B5 <=> H2O + 4alpha-Methylzymosterol-4-carboxylate + 2 FERRICYTOCHROME-B5
  4alpha-formyl-4beta-methyl-5alpha-cholesta-8,24-dien-3beta-ol 4-hydroxylase, rxn43309; MetaCyc RXN66-312
O2 + 2 H+ + Narbomycin + 2 Reduced-ferredoxins <=> H2O + 2 Oxidized-ferredoxins + Neopikromycin
  unnamed reaction, rxn43311; MetaCyc RXN-15107
4-coumaryl-4-coumarate => CO2 + cis-Hinokiresinol
  unnamed reaction, rxn43312; MetaCyc RXN-16367
NADPH + O2 + Amphetamine => H2O + NADP + N-(1-phenylpropan-2-yl)hydroxylamine
  unnamed reaction, rxn43313; MetaCyc RXN-19391
NADH + O2 + H+ + 1-Chloro-3-nitrobenzene => NAD + Nitrite + 3-Chlorocatechol
  unnamed reaction, rxn43315; MetaCyc RXN-16794; Rhea 57808, 57809, 57810, 57811
H2S => GSH + S-Sulfanylglutathione
  unnamed reaction, rxn43316; MetaCyc RXN-15348; not balanced as written (MI:C:-20/H:-31/N:-6/O:-12/S:-2|CI:1)
H2O + 2-amino-2-deoxy-mannitol-6-phosphate => Phosphate + 2-amino-2-deoxy-D-mannitol
  unnamed reaction, rxn43317; dG'0 -4.4 +/- 0.3 kcal/mol (eQuilibrator); MetaCyc RXN-15663
H2O + Man8-GlcNAc2-protein-A123B12 <=> beta-D-Mannose + Man7GlcNAc2-protein-A12B12
  unnamed reaction, rxn43318; MetaCyc RXN-18930
H2O + 1,3-Bisphospho-D-glycerate + ACP <=> 2 Phosphate
  unnamed reaction, rxn43319; MetaCyc RXN-16914; not balanced as written (MI:C:-14/H:-26/N:-2/O:-10/P:-1/R:-1/S:-1|CI:2)
ATP + D-Tagatose <=> ADP + H+ + keto-D-tagatose 6-phosphate
  unnamed reaction, rxn43320; dG'0 -0.1 +/- 0.5 kcal/mol (eQuilibrator); MetaCyc RXN-18478; Rhea 15513, 15514, 15515, 15516
H+ + (2S)-2-hydroxy-3-oxo-4-(phosphonatooxy)butanoate => CO2 + Glycerone-phosphate
  unnamed reaction, rxn43321; dG'0 -3.1 +/- 0.9 kcal/mol (Group contribution); MetaCyc RXN-18588; Rhea 52404, 52405, 52406, 52407
O2 + Costunolide + Reduced flavin <=> H2O + H+ + Flavin + parthenolide
  unnamed reaction, rxn43322; MetaCyc RXN-15531
Glycerol-3-phosphate + Cis-vaccenoyl-ACPs <=> ACP + (Z)-11-octadecenoic acylglycerol 3-phosphate
  unnamed reaction, rxn43324; MetaCyc RXN-17016
Acceptor + 4-hydroxy-3-methylbenzyl alcohol <=> Donor-H2 + 4-hydroxy-3-methylbenzaldehyde
  unnamed reaction, rxn43325; MetaCyc RXN-16968; not balanced as written (CPDFORMERROR)
UDP-glucose + 1,1'-bis-valienamine <=> UDP + H+ + validienamycin
  unnamed reaction, rxn43326; dG'0 -1.5 +/- 0.6 kcal/mol (eQuilibrator); MetaCyc RXN-17382
ACP + 3-hydroxyquinaldate adenylate <=> AMP + H+ + 3-hydroxyquinaldyl-ACP
  unnamed reaction, rxn43328; MetaCyc RXN-17171; not balanced as written (MI:C:3/H:4/N:1/O:1/R:1|CI:2)
S-Adenosyl-L-methionine + 13(1)-Oxo-Mg-protoporphyrin IX 13-monomethyl ester <=> L-Methionine + H+ + 5'-Deoxyadenosine + Divinylprotochlorophyllide
  unnamed reaction, rxn43329; MetaCyc RXN-8799
O2 + 2 H+ + 4,4-Dimethyl-5alpha-cholesta-8-en-3beta-ol + 2 FERROCYTOCHROME-B5 <=> H2O + 4alpha-hydroxymethyl-4beta-methyl-5alpha-cholesta-8-en-3beta-ol + 2 FERRICYTOCHROME-B5
  4,4-dimethyl-5alpha-cholesta-8-en-3-beta-ol 4-hydroxylase, rxn43332; MetaCyc RXN66-15
H2O + 5-hydroxy-CTP => PPi + H+ + 5-hydroxy-CMP
  unnamed reaction, rxn43334; MetaCyc RXN-14188
ATP + D-erythro-D-gluco-octose 8-phosphate <=> ADP + H+ + D-erythro-D-gluco-octose alpha-1,8-bisphosphate
  unnamed reaction, rxn43335; dG'0 -2.6 +/- 0.4 kcal/mol (eQuilibrator); MetaCyc RXN-15793
S-Adenosyl-L-methionine + MmGT <=> S-Adenosyl-homocysteine + H+ + BmGT
  unnamed reaction, rxn43336; MetaCyc RXN-16212
CoA => 2 Acetyl-CoA
  unnamed reaction, rxn43338; MetaCyc ACETYL-COA-ACETYLTRANSFER-RXN; not balanced as written (MI:C:-25/H:-36/N:-7/O:-18/P:-3/S:-1|CI:4)
4 H+ + Nitrate + 3 e- <=> 2 H2O + NO
  unnamed reaction, rxn43339; MetaCyc RXN-15858; not balanced as written (MI:R:-3|CI:-3)
FAD + (3E,5E,7E,10R,12R,13E,16R,17R,18S,22S)-22-ethyl-10,12,16,18-tetrahydroxy-17-methyl-1-oxacyclodocosa-3,5,7,13-tetraen-2-one <=> FADH2 + (3E,5E,7E,10R,12R,13E,17R,18S,22S)-22-ethyl-10,12,18-trihydroxy-17-methyl-1-oxacyclodocosa-3,5,7,13-tetraene-2,16-dione
  unnamed reaction, rxn43342; MetaCyc RXN-13626
3-(indol-3-yl)acryloyl-CoA + (R)-3-(indol-3-yl)lactate <=> 3-(3-indolyl)acrylic acid + (R)-3-(indol-3-yl)lactoyl-CoA
  unnamed reaction, rxn43343; dG'0 -0.0 +/- 0.0 kcal/mol (eQuilibrator); MetaCyc RXN-19895; Rhea 59252, 59253, 59254, 59255
(2E)-Dodecenoyl-[acp] <=> 2 H+ + 3Z-dodec-3-enoyl-ACPs
  unnamed reaction, rxn43344; MetaCyc RXN-16614; not balanced as written (CI:2)
O2 + Reduced flavin + 4-coumaroyl-4'-hydroxyphenyllactate <=> H2O + H+ + Flavin + 4-coumaroyl-3',4'-dihydroxyphenyllactate
  unnamed reaction, rxn43346; MetaCyc RXN-7630
NADPH + O2 + H+ + Mycinamicin IV => H2O + NADP + Mycinamicin V
  unnamed reaction, rxn43347; MetaCyc RXN-15049
a nascent peptidoglycan with D,D cross-links (meso-diaminopimelate containing) <=> H+ + Bactoprenyl diphosphate + a mature peptidoglycan with D,D cross-links (meso-diaminopimelate containing)
  unnamed reaction, rxn43349; MetaCyc RXN-16689
NADP + Donor-H2 <=> H+ + Acceptor + 1,2-dihydro-beta-NADP
  unnamed reaction, rxn43351; MetaCyc RXN-16769; not balanced as written (CPDFORMERROR)
NADPH + H+ + isopatulin <=> NADP + (5E)-5-(2-hydroxyethylidene)-4-(hydroxymethyl)furan-2-one
  ascladiol synthase, rxn43352; MetaCyc RXN-15484; Rhea 62224, 62225, 62226, 62227
L-Methionine + 5'-Deoxyadenosine + cob(III)alamin + 2-methyltetrahymanol => S-Adenosyl-L-methionine + Tetrahymanol + Methylcobalamin
  unnamed reaction, rxn43353; MetaCyc RXN-13534; not balanced as written (MI:-:-1)
omega-carboxyphylloquinone => D-glucuronosyl-(4E)-4-methyl-6-(3-methyl-1,4-dioxonaphthalen-2-yl)hex-4-enoate
  unnamed reaction, rxn43354; MetaCyc RXN-19685; not balanced as written (MI:C:-13/H:-26)
O2 + 2 H+ + Reduced-flavodoxins + 7-Hydroxyacyl-acyl-carrier-proteins <=> H2O + Oxidized-flavodoxins + 7-8-Dihydroxyacyl-acyl-carrier-proteins
  unnamed reaction, rxn43357; MetaCyc RXN-13836; not balanced as written (CI:-2)
2 H+ + Gluconolactone + 2 e- <=> D-Glucose
  unnamed reaction, rxn43358; MetaCyc RXN0-6372; not balanced as written (MI:R:-2|CI:-2)
O2 + Tamarixetin + Reduced flavin <=> H2O + Formaldehyde + Quercetin + Flavin
  unnamed reaction, rxn43359; MetaCyc RXN66-589
3-deacetyl-3-(1-hydroxyethyl)-bacteriochlorophyllide g <=> H2O + bacteriochlorophyllide g
  unnamed reaction, rxn43361; MetaCyc RXN-17478
GDP-mannose + O-D-MANNOSYL-PROTEIN <=> GDP + H+ + Man-12-Man-Proteins
  unnamed reaction, rxn43362; MetaCyc RXN3O-9783
H2O + 2-phenylethylglucosinolate <=> D-Glucose + H+ + 2-(2-phenylethyl)-thiohydroximate-O-sulfate
  unnamed reaction, rxn43363; MetaCyc RXN-18227
2-(dihydroxymethyl)furan => H2O + Furfural
  unnamed reaction, rxn43364; MetaCyc RXN-15854
3 O2 + 5 H+ + Cholesterol + 6 Reduced-ferredoxins <=> 4 H2O + 6 Oxidized-ferredoxins + (25R)-26-carboxycholesterol
  unnamed reaction, rxn43366; MetaCyc RXN-17659
ATP + L-Pipecolate + ACP <=> PPi + AMP + CPD-17983
  unnamed reaction, rxn43367; MetaCyc RXN-16682; not balanced as written (MI:C:3/H:4/N:1/O:1/R:1|CI:2)
O2 + 6-Methylthiohexanaldoxime + Reduced flavin <=> H2O + H+ + Flavin + 6-methylthiohexanonitrile oxide
  unnamed reaction, rxn43369; MetaCyc RXN-11416
H2O + H+ + Acyl-homoserine-lactones <=> L-Homoserine lactone + Carboxylates
  unnamed reaction, rxn43370; MetaCyc 3.5.1.97-RXN
4-[(E)-2-(3,4-dihydroxyphenyl)ethenyl]-1,7-dihydroxy-2,3,5-trioxabicyclo[2.2.2]oct-7-en-6-one => CO2 + H+ + excited state (2E,5E)-6-(3,4-dihydroxyphenyl)-2-hydroxy-4-oxohexa-2,5-dienoate
  unnamed reaction, rxn43371; MetaCyc RXN-19088
O2 + (5Z)-tetradec-5-enoyl-CoA => H2O2 + 2-trans,5-cis-tetradecadienoyl-CoA
  unnamed reaction, rxn43375; MetaCyc RXN-14576
O2 + H+ + Carnitine + NADH-P-OR-NOP <=> H2O + (CH3)3N + NAD-P-OR-NOP + (3R)-3-hydroxy-4-oxobutanoate
  unnamed reaction, rxn43376; MetaCyc RXN-5921
O2 + Reduced flavin + 7-deoxyloganetic alcohol <=> 2 H2O + H+ + Flavin + (1R,4aS,7S,7aR)-1-hydroxy-7-methyl-1,4a,5,6,7,7a-hexahydrocyclopenta[c]pyran-4-carbaldehyde
  unnamed reaction, rxn43377; MetaCyc RXN-9371
DMAPP + CPD-19788 <=> PPi + BETA-ACIDS
  unnamed reaction, rxn43378; MetaCyc RXN-18451; Rhea 51760, 51761, 51762, 51763
H2O + ATP + a cis-methoxy-C59-meroacyl-[acp] <=> PPi + ACP + CPD1G-204
  cis-methoxy-C59-meroacyl-[acp] synthetase, rxn43379; MetaCyc RXN1G-4140; not balanced as written (MI:C:-3/H:-4/N:-1/O:-1/R:-1|CI:-2)
NADPH + O2 + H+ + 20-deoxo-20-dihydro-12,13-deepoxyrosamicin => H2O + NADP + 20-deoxo-20-dihydrorosamicin
  unnamed reaction, rxn43381; MetaCyc RXN-16753
ACP + 3-hydroxy-4-methylanthranilyl-adenylate <=> AMP + H+ + 4-HMA-AcmD-Proteins
  unnamed reaction, rxn43383; MetaCyc RXN-17075; not balanced as written (MI:C:3/H:4/N:1/O:1/R:1|CI:2)
H+ + N,N-diethylethanamine oxide => Acetaldehyde + diethylamine
  triethylamine-N-oxide acetaldehyde-lyase, rxn43384; MetaCyc RXN-13593
Plant-Arabinogalactans-II <=> Galactose + D-Mannose + L-Fucose + L-Arabinofuranose + GLUCURONATE
  unnamed reaction, rxn43385; MetaCyc RXN-19761; not balanced as written (MI:C:-20/H:-25/O:-12/R:-2|CI:-1)
S-Adenosyl-L-methionine + 4prime-Hydroxyflavanones <=> S-Adenosyl-homocysteine + H+ + 4-Methoxyflavanones
  unnamed reaction, rxn43386; MetaCyc RXN-12719; not balanced as written (MI:H:1/R:-1)
S-Adenosyl-L-methionine + 17-O-Acetylnorajmaline <=> S-Adenosyl-homocysteine + 17-O-Acetylajmaline
  unnamed reaction, rxn43387; MetaCyc RXN-8219
UDP-D-galactopyranose + Type-2-H-Antigen <=> UDP + H+ + Type-2-B-antigen
  unnamed reaction, rxn43389; MetaCyc RXN-18245
H2O + Maltodextrins <=> D-Glucose + Maltose
  unnamed reaction, rxn43391; MetaCyc RXN-12188; not balanced as written (MI:H:1/R:-1)
Carnitine + Myristoyl-CoA <=> CoA + O-myristoyl-L-carnitine
  unnamed reaction, rxn43392; dG'0 -0.7 +/- 0.4 kcal/mol (eQuilibrator); MetaCyc RXN-18370; Rhea 44832, 44833, 44834, 44835
2 H+ + 5-Phospho-terminated-DNAs + DNA-Ligase-L-lysine-guanylate <=> BCCP-monomers + G-5-prime-PP-5-prime-DNA
  unnamed reaction, rxn43393; MetaCyc RXN-17922
S-Adenosyl-L-methionine + Scrophulein <=> S-Adenosyl-homocysteine + H+ + 4H-1-Bbenzopyran-4-one, 5-hydroxy-6,7-dimethoxy-2-(4-methoxyphenyl)-
  unnamed reaction, rxn43394; MetaCyc RXN-15530
ATP + ACP + deoxypseudomonate B <=> PPi + AMP
  unnamed reaction, rxn43396; MetaCyc RXN-19873; not balanced as written (MI:C:-37/H:-64/N:-2/O:-15/P:-1/R:-1/S:-1|CI:2)
1,3-Propanediamine + Acceptor <=> 2 H+ + Donor-H2 + pyrazolidine
  unnamed reaction, rxn43398; MetaCyc RXN-7443; not balanced as written (CPDFORMERROR)
UDP-glucose + CPD-10359 <=> UDP + H+ + 2R-3S-Flavan-3-O-glucosides
  unnamed reaction, rxn43402; MetaCyc RXN-17699; not balanced as written (MI:H:1/O:1/R:-1)
Acetyl-CoA + 5 H+ + 6 Malonyl-CoA + ACP <=> H2O + 7 CoA + 6 CO2 + CPD-17794
  2-(2,4-dihydroxy-6-methylbenzoyl)benzene-1,3,5-triol synthase, rxn43404; MetaCyc RXN-16531; not balanced as written (CI:1)
H+ + (2-aminobenzoyl)acetate + Octanoylated-PqsC <=> CO2 + L-Cysteine-Desulfurases + 1-(2-aminophenyl)decane-1,3-dione
  unnamed reaction, rxn43406; MetaCyc RXN-17707
H+ + THIOHYDROXIMATE-O-SULFATES <=> Sulfate + ISOTHIOCYANATES
  unnamed reaction, rxn43407; MetaCyc RXN-8135
ATP + 3-{[(2E)-4-amino-4-oxobut-2-enoyl]amino}-L-alanine => PPi + N-3-fumaramoyl-(S)-2,3-diaminopropanoyl-adenylate
  unnamed reaction, rxn43408; MetaCyc RXN-16988
H2O + ginsenoside Rg2 <=> L-Rhamnose + ginsenoside Rh1
  unnamed reaction, rxn43409; dG'0 -2.3 +/- 0.5 kcal/mol (eQuilibrator); MetaCyc RXN-14585
Acceptor + (10bS, 4aR)-normaritidine <=> Donor-H2 + (4aR,10bS)-noroxomaritidine
  unnamed reaction, rxn43410; MetaCyc RXN-18137; not balanced as written (CPDFORMERROR)
Donor-H2 + 3,8,9-trihydroxy-urolithin <=> H2O + Acceptor + 3,8-dihydroxy-urolithin
  unnamed reaction, rxn43411; MetaCyc RXN-19217; not balanced as written (CPDFORMERROR)
UDP-glucose + curcumin 4'-O-beta-D-gentiobioside <=> UDP + H+ + curcumin 4'-O-beta-D-gentiotrioside
  unnamed reaction, rxn43412; dG'0 -3.0 +/- 0.6 kcal/mol (eQuilibrator); MetaCyc RXN-13813
2 H+ + 3-[(2Z,4Z)-5-carbamoyl-3-(dimethylamino)-4-hydroxypenta-2,4-dien-1-yl]-1,8-dihydroxy-4-methylnaphthalene-2-carboxylate <=> (2Z)-4-{9,10-dihydroxy-5-methyl-1-oxo-3H,4H-naphtho[2,3-c]pyran-3-yl}-4-(dimethylamino)-3-hydroxybut-2-enamide
  unnamed reaction, rxn43413; MetaCyc RXN-17972
H2O + ATP + L-Glutamine + cob(II)yrinate c-monoamide <=> ADP + Phosphate + L-Glutamate + Cob(II)yrinate diamide
  unnamed reaction, rxn43414; MetaCyc RXN-14257; Rhea 34551, 34552, 34553, 34554; not balanced as written (MI:-:-1/H:-1|CI:-1)
O2 + 2-Oxoglutarate + (Z)-dehydrocyclopeptine => CO2 + Succinate + (-)-cyclopenin
  cyclopenin dioxygenase, rxn43415; MetaCyc RXN-16977
GDP-beta-L-fucose + Type-2-H-Antigen <=> GDP + H+ + Antigen-Ley
  unnamed reaction, rxn43416; MetaCyc RXN-18249
H2O + (E)-1-(L-cysteinylglycin-S-yl)-N-hydroxy-2-(4-hydroxyphenyl)ethan-1-imine <=> Glycine + S-(Hydroxyphenylacetothiohydroximoyl)-L-cysteine
  unnamed reaction, rxn43418; dG'0 -2.4 +/- 0.6 kcal/mol (eQuilibrator); MetaCyc RXN-19595
NADPH + O2 + H+ + decarboxy-dehydroxy-demycosaminyl-nystatin => H2O + NADP + decarboxy-demycosaminyl-nystatin
  unnamed reaction, rxn43419; MetaCyc RXN-16254
O2 + Germacra-1(10),4,11(13)-trien-12-al + Reduced flavin <=> H2O + 2 H+ + Flavin + Germacrene A acid
  germacrene A alcohol dehydrogenase, rxn43420; MetaCyc RXN-8970
Protocatechuate + all-trans-Hexaprenyl diphosphate => PPi + 3-Hexaprenyl-4,5-dihydroxybenzoate
  3,4-dihydroxybenzoate: hexaprenyl-diphosphate hexaprenyltransferase, rxn43421; MetaCyc RXN-14319
H2O + Mannose-6-phosphate <=> Phosphate + MANNOSE
  unnamed reaction, rxn43422; dG'0 -3.5 +/- 1.5 kcal/mol (dGPredictor); MetaCyc RXN-17724
H2O + ATP + a trans-methoxy-C60-meroacyl-[acp] <=> PPi + ACP + CPD1G-252
  trans-methoxy-C60-meroacyl-[acp] synthetase, rxn43424; MetaCyc RXN1G-4141; not balanced as written (MI:C:-3/H:-4/N:-1/O:-1/R:-1|CI:-2)
NAD + Tubulin-acetyl-L-lysine <=> Nicotinamide + a [protein]-N6-[1,1-(5-adenosylyl-alpha-D-ribose-1,2-di-O-yl)ethyl]-L-lysine
  unnamed reaction, rxn43425; MetaCyc RXN-19919
UDP-glucose + Baicalein <=> UDP + H+ + baicalein 7-O-beta-D-glucoside
  unnamed reaction, rxn43426; dG'0 -17.8 +/- 0.5 kcal/mol (eQuilibrator); MetaCyc RXN-14238
L-1-PHOSPHATIDYL-ETHANOLAMINE + CPD-16398 <=> 1,2-Diacyl-sn-glycerol + CPD-16401
  unnamed reaction, rxn43428; MetaCyc RXN-15210
H2O + Deoxy-MupU-Product <=> H+ + ACP + 9-{[(2E)-4-[(2S,4R,5R)-4,5-dihydroxy-5-[(2E,4R,5S)-5-hydroxy-4-methylhex-2-en-1-yl]-3-oxooxan-2-yl]-3-methylbut-2-enoyl]oxy}nonanoate
  unnamed reaction, rxn43430; MetaCyc RXN-19869; not balanced as written (MI:C:-3/H:-4/N:-1/O:-1/R:-1|CI:-2)
2 O2 + 2 Reduced flavin + roquefortine C <=> 3 H2O + 2 H+ + 2 Flavin + glandicoline A
  unnamed reaction, rxn43431; MetaCyc RXN-16140
S-Adenosyl-L-methionine + Diploptene + Donor-H2 <=> L-Methionine + H+ + Acceptor + LMPR04000012
  unnamed reaction, rxn43433; MetaCyc RXN-13528; not balanced as written (CPDFORMERROR)
2 O2 + 2 Reduced flavin + prochaetoglobosin IV <=> 2 H2O + 2 H+ + 2 Flavin + 20-dihydro-chaetoglobosin A
  unnamed reaction, rxn43434; MetaCyc RXN-16186
H2O + DMAPP + Lycopene + Acceptor <=> PPi + Donor-H2 + nonaflavuxanthin
  unnamed reaction, rxn43435; MetaCyc RXN18HP-8; not balanced as written (CPDFORMERROR)
Dihydrostreptomycin 6-phosphate + Acceptor <=> Streptomycin 6-phosphate + Donor-H2
  unnamed reaction, rxn43436; MetaCyc RXN-9471; not balanced as written (CPDFORMERROR)
Pyruvate + Octylamine <=> L-Alanine + 1-Octanal
  unnamed reaction, rxn43439; dG'0 0.4 +/- 0.6 kcal/mol (eQuilibrator); MetaCyc RXN-18664
O2 + 2-Oxoglutarate + (2R)-4',5,7-trihydroxyflavan-4-one => CO2 + Succinate + (-)-dihydrokaempferol
  unnamed reaction, rxn43440; MetaCyc RXN-14981
Glyoxalate + 2 H+ + 2 e- <=> Glycolate
  unnamed reaction, rxn43441; MetaCyc RXN-17757; not balanced as written (MI:R:-2|CI:-2)
NADPH + O2 + H+ + 5-methyl-N-(4-nitrophenyl)thiophene-2-carboxamide => H2O + NADP + 5-methyl-N-(4-nitrophenyl)-1-oxo-1lambda4-thiophene-2-carboxamide
  unnamed reaction, rxn43442; MetaCyc RXN-18716
O2 + 2 H+ + Cholesterol + 2 Reduced-ferredoxins <=> H2O + 26-Hydroxycholesterol + 2 Oxidized-ferredoxins
  unnamed reaction, rxn43443; MetaCyc RXN-17656
CMP-N-acetylneuraminate + CPD-19631 <=> CMP + H+ + CPD-7188
  unnamed reaction, rxn43446; MetaCyc RXN-18290
O2 + Vinblastine => H2O + Vincristine
  unnamed reaction, rxn43447; MetaCyc RXN-18625
NADP + 4R-4-2prime-dihydroxyisoflavans <=> NADPH + H+ + 2prime-hydroxyisoflavanones
  unnamed reaction, rxn43448; MetaCyc RXN-18747
hn + DNA-thymidine-deoxycytidine-dimer <=> DNA-Cytosines + DNA-thymidines
  unnamed reaction, rxn43452; MetaCyc RXN-19248
2 O2 + 4 H+ + Canthaxanthin + 4 Reduced-ferredoxins <=> 2 H2O + 3,3'-dihydroxy-4,4'-diketo-beta,beta-carotene + 4 Oxidized-ferredoxins
  unnamed reaction, rxn43453; MetaCyc RXN-19151
C15812 <=> L-Cysteine-Desulfurases
  unnamed reaction, rxn43454; MetaCyc RXN-11955; not balanced as written (MI:C:-1/N:-1/O:-1/S:-1|CI:1)
CMP-N-acetylneuraminate + 1,3-beta-D-Galactosyl-N-acetyl-D-glucosaminyl-R <=> CMP + H+ + aNeuAc-23-bGal-13-bGlcNAC-R
  unnamed reaction, rxn43455; MetaCyc RXN-18256
H2S + Anglesite => Sulfate + H+ + PbS
  unnamed reaction, rxn43456; MetaCyc R261-RXN
(31R)-8,12-diethyl-71,71-dihydroxybacteriochlorophyllide c <=> H2O + (31R)-8,12-diethylbacteriochlorophyllide e
  unnamed reaction, rxn43457; MetaCyc RXN-17461
NAD + (3S,6Z,9Z,12Z,15Z,18Z)-3-hydroxytetracosa-6,9,12,15,18-pentaenoyl-CoA <=> NADH + H+ + (6Z,9Z,12Z,15Z,18Z)-3-Oxotetracosapenta-6,9,12,15,18-enoyl-CoA
  unnamed reaction, rxn43458; dG'0 6.4 +/- 0.3 kcal/mol (eQuilibrator); MetaCyc RXN-17115; Rhea 39143, 39144, 39145, 39146
UDP-glucose + (1-O-phosphoryl-N-acetyl-beta-D-galactosaminyl)-sn-glycerophospho-4-O-N-acetyl-beta-D-mannosaminyl-(1->4)-N-acetyl-alpha-D-glucosaminyl-diphospho-ditrans,octacis-undecaprenol <=> UDP + H+ + Glc-GalNAc-P-Gro-P-ManNAc-GlcNAc-PP-undecaprenol
  unnamed reaction, rxn43459; dG'0 -1.4 +/- 0.6 kcal/mol (eQuilibrator); MetaCyc RXN-18058
O2 + Reduced flavin + levopimaradienal <=> H2O + 2 H+ + L-Pimaric acid + Flavin
  unnamed reaction, rxn43460; MetaCyc RXN-8518
UDP-glucose + Myricetin => UDP + H+ + myricetin 3-O-beta-D-glucoside
  unnamed reaction, rxn43464; dG'0 -18.3 +/- 0.5 kcal/mol (eQuilibrator); MetaCyc RXN-13822; Rhea 61212, 61213, 61214, 61215
H2O + N6-Dimethylallyladenine + Acceptor <=> Zeatin + Donor-H2
  unnamed reaction, rxn43465; MetaCyc RXN-4317; not balanced as written (CPDFORMERROR)
2 H+ + 2 e- + Rhodoquinones <=> Rhodoquinols
  unnamed reaction, rxn43466; MetaCyc RXN-14962; not balanced as written (MI:R:-2|CI:-2)
O2 + 2 H+ + 1-(9Z-octadecenoyl)-2-hexadecanoyl-3-O-beta-D-galactosyl-sn-glycerol + 2 Reduced-ferredoxins <=> 2 H2O + 1-(9Z,12Z-octadecadienoyl)-2-hexadecanoyl-3-O-beta-D-galactosyl-sn-glycerol + 2 Oxidized-ferredoxins
  unnamed reaction, rxn43467; MetaCyc RXN-8294
2-oxo-3-(phosphooxy)propyl 3-oxodecanoate => H2O + (4-octanoyl-5-oxo-2H-furan-3-yl)methyl phosphate
  unnamed reaction, rxn43468; MetaCyc RXN1UA-69
4-Coumaroyl-CoA + isorhamnetin 3-O-glucoside <=> CoA + isorhamnetin 3-O-(6"-O-p-coumaroyl)-glucoside
  unnamed reaction, rxn43469; dG'0 -1.3 +/- 0.6 kcal/mol (eQuilibrator); MetaCyc RXN-13979
O2 + 2-Oxoglutarate + H+ + Cl- + (6aS,9S,10R,10aS)-9-ethenyl-10-isocyano-6,6,9-trimethyl-5,6,6a,7,8,9,10,10a-octahydroindeno[2,1-b]indole => H2O + CO2 + Succinate + (6aR,8R,9S,10R,10aS)-8-chloro-9-ethenyl-10-isocyano-6,6,9-trimethyl-5,6,6a,7,8,9,10,10a-octahydroindeno[2,1-b]indole
  unnamed reaction, rxn43472; MetaCyc RXN-19283; Rhea 56764, 56765, 56766, 56767
NAD + 2-methyl-butan-2,3-diol <=> NADH + H+ + methylacetoin
  unnamed reaction, rxn43473; dG'0 6.4 +/- 0.3 kcal/mol (eQuilibrator); MetaCyc RXN-17669
NADPH + H+ + (2E,11Z,17Z)-14R-hydroxy-icosa-11,17-trienoyl-CoA => NADP + (11Z,17Z)-14R-hydroxy-icosa-11,17-dienoyl-CoA
  unnamed reaction, rxn43474; dG'0 -15.5 +/- 0.4 kcal/mol (eQuilibrator); MetaCyc RXN-16156
O2 + 2 H+ + 1-(9Z,12Z-octadecadienoyl)-2-(7Z,10Z-hexadecadienoyl)-3-O-beta-D-galactosyl-sn-glycerol + 2 Reduced-ferredoxins <=> 2 H2O + 1-(9Z,12Z-octadecadienoyl)-2-(7Z,10Z,13Z-hexadecatrienoyl)-3-O-beta-D-galactosyl-sn-glycerol + 2 Oxidized-ferredoxins
  unnamed reaction, rxn43475; MetaCyc RXN-8306
O2 + Acetone + Reduced flavin <=> H2O + H+ + Acetol + Flavin
  unnamed reaction, rxn43476; MetaCyc RXN-8630
O2 + Reduced flavin + CPD-19472 <=> H2O + H+ + Flavin + CPD-19473
  unnamed reaction, rxn43477; MetaCyc RXN-18169